serine hydroxymethyltransferase (EC 2.1.2.1): catalytic mechanism

serine hydroxymethyltransferase (SHMT) is a PLP-dependent protein that catalyses the reversible interconversion of serine and glycine with tetrahydrofolate serving as the one-carbon carrier. This reaction serves as the major source of one-carbon groups required for the biosynthesis of purines, thymidylate, methionine and many neurotransmitters.
Reference protein: Serine hydroxymethyltransferase, cytosolic, SHMT1 (P07511) of Oryctolagus cuniculus (Rabbit)
Reaction: L-serine zwitterion (CHEBI:33384) + (6S)-5,6,7,8-tetrahydrofolate(2-) (CHEBI:57453) => water (CHEBI:15377) + glycine zwitterion (CHEBI:57305) + (6R)-5,10-methylenetetrahydrofolate(2-) (CHEBI:15636)

Catalytic residues:
- Thr254 (Thr226 in PDB 1ls3 chain A, CATH 3.40.640.10): electrostatic stabiliser, hydrogen bond acceptor
- Lys257 (Lys229 in PDB 1ls3 chain A, CATH 3.40.640.10): covalently attached, electron pair acceptor, electron pair donor, hydrogen bond donor, nucleofuge, nucleophile, proton acceptor, proton donor
- Glu75 (Glu57 in PDB 1ls3 chain B, CATH 3.40.640.10): hydrogen bond acceptor, hydrogen bond donor, proton acceptor, proton donor
- Asp228 (Asp200 in PDB 1ls3 chain A, CATH 3.40.640.10): electrostatic stabiliser
- Arg263 (Arg235 in PDB 1ls3 chain A, CATH 3.40.640.10): electrostatic stabiliser
- Tyr73 (Tyr55 in PDB 1ls3 chain B, CATH 3.40.640.10): steric locator

Mechanism proposal 1 (rating 3 of 3): The THF-dependent reaction is thought to proceed via a retroaldol mechanism. The serine substrate first forms the external aldimine by displacing Lys229 from the internal aldimine. Glu57 abstracts the C3-OH proton, initiating the loss of formaldehyde from the intermediate leaving behind the glycine-quinoid aldimine. This rearranges to form the glycine aldimine. This intermediate is broken down by nucleophilic attack of Lys229 at the imine functionality, displacing glycine and reforming the internal aldimine, the enzyme resting state. The released formaldehyde reacts with the THF cofactor to form 5,10-methylene-H4-folate.
Step 1. The amine of the substrate L-serine attacks the PLP cofactor in a nucleophilic addition and the bound Lys229 deprotonates the newly attached amine.
Step 2. The secondary amine that results from the initial attack initiates an elimination of the covalently bound lysine, resulting in free PLP and lysine in a neutral state.
Step 3. Water deprotonates the second substrate (tetrahydrofolate), which attacks the L-serine-PLP complex, transferring the Me-OH group the tetrahydrofolate. PLP acts as an electron sink ofr this nucleophilic substitution reaction.
Step 4. The methoxylated nitrogen of the tetrahydrofolate intermediate initiates an elimination of the hydroxide group, which reprotonates from Glu57B.
Step 5. Glu57B deprotonates the methylated tetrahydrofolate intermediate at the secondary amine, which forms an intramolecular nucleophilic addition to the added carbon, forming 5,10-methylenetetrahydrofolate
Step 6. The amine of Lys229 attacks the PLP in a nucleophilic addition reaction, the secondary amine of the attached substrate protonates from the bound Lys229.
Step 7. The secondary amine that results from the initial attack initiates an elimination of the covalently bound product, resulting in glycine and the regenerated PLP cofactor.
Chemical components: bimolecular nucleophilic addition, intramolecular nucleophilic addition, cyclisation, enzyme-substrate complex formation, intermediate terminated, native state of cofactor regenerated, overall product formed, bimolecular nucleophilic substitution, native state of enzyme regenerated, enzyme-substrate complex cleavage, unimolecular elimination by the conjugate base, intermediate collapse, dehydration, cofactor used, overall reactant used, intermediate formation, proton transfer
References: Crystal structure at 2.4 Å resolution of E. coli serine hydroxymethyltransferase in complex with glycine substrate and 5-formyl tetrahydrofolate (PMID:10656824); The role of Glu74 and Tyr82 in the reaction catalyzed by sheep liver cytosolic serine hydroxymethyltransferase (PMID:10998057); Structural and functional studies ofBacillus stearothermophilusserine hydroxymethyltransferase: the role of Asn341, Tyr60and Phe351in tetrahydrofolate binding (PMID:19046138); Role of Proline Residues in the Folding of Serine Hydroxymethyltransferase (PMID:12773539); Catalytic and ligand-binding characteristics of Plasmodium falciparum serine hydroxymethyltransferase (PMID:19591883); The function of arginine 363 as the substrate carboxyl-binding site in Escherichia coli serine hydroxymethyltransferase. (PMID:7925461); Characterization of Pyridoxal 5'-Phosphate-Binding Domain and Folding Intermediate of Bacillus subtilis Serine Hydroxymethyltransferase: an Autonomous Folding Domain (PMID:18483062); Conserved water molecules in bacterial serine hydroxymethyltransferases (PMID:25986490); Role of Lys-226 in the Catalytic Mechanism ofBacillus StearothermophilusSerine HydroxymethyltransferaseCrystal Structure and Kinetic Studies†,‡ (PMID:15865438); Mechanism for folate-independent aldolase reaction catalyzed by serine hydroxymethyltransferase (PMID:22141341); Serine hydroxymethyltransferase revisited (PMID:16125438); Crystal Structure of Binary and Ternary Complexes of Serine Hydroxymethyltransferase from Bacillus stearothermophilus: INSIGHTS INTO THE CATALYTIC MECHANISM (PMID:11877399); Role of a Conserved Active Site Cation−π Interaction inEscherichia coliSerine Hydroxymethyltransferase (PMID:19883126); Serine hydroxymethyltransferase: A model enzyme for mechanistic, structural, and evolutionary studies (PMID:21059411); Arg-265: A critical residue of L.donovani cytosolic SHMT in maintaining the binding of THF and catalysis (PMID:25499510); Structure determination and biochemical studies onBacillus stearothermophilusE53Q serine hydroxymethyltransferase and its complexes provide insights on function and enzyme memory (PMID:17651438); The role of evolutionarily conserved hydrophobic contacts in the quaternary structure stability of Escherichia coli serine hydroxymethyltransferase (PMID:19019081); Serine Hydroxymethyltransferase: Role of Glu75 and Evidence that Serine Is Cleaved by a Retroaldol Mechanism† (PMID:15170323)
